Pathway figure: Here, we report that, similar to glioma, breast cancer stem cells also depend more on oxidative phosphorylation for their energy needs
Paper: Metabolic differences in breast cancer stem cells and differentiated progeny. Erina Vlashi, et al. Breast Cancer Res Treat. ;146(3):525-534. PMC4131557, Schematic 1
Automatic matches of the figure's words to Homo sapiens gene names (unchecked): PFKM, WDTC1, PTPN5

Caption: Here, we report that, similar to glioma, breast cancer stem cells also depend more on oxidative phosphorylation for their energy needs. The experimental evidence suggesting that BCSCs depend more on oxidative phosphorylation are several-fold. BCSCs, (1) produce less lactate than their differentiated progeny (), (2) have a higher number of mitochondria or more functional mitochondria (as determined by the mitochondria-specific fluorescent stain MitoTracker-RED CMXRos ()), and (3) have higher ATP content (), which correlates with higher oxygen consumption rates (), and a more energetic state () (). Interestingly, to our surprise, BCSCs in our system also consumed more glucose than their differentiated counterparts () behaving more like a cell with a glycolytic phenotype. However, while there was no difference in relative expression of the M1 and M2 isoforms of pyruvate kinase, a glycolytic enzyme that has been implicated in the Warburg effect [], there was a significant difference in the relative expression of the phosphofructokinase (PFK)-P and L isoforms. PFK is a glycolytic enzyme that mediates a commitment step in glycolysis. Therefore, taken together these results indicate that BCSCs are not only taking up more glucose and are committing more of it down the glycolytic pathway, but are also shuttling more of the resulting pyruvate into the mitochondria, as indicated by the lower lactate production and increased oxygen consumption rates, mitochondrial numbers/mass and ATP content in BCSCs compared to their differentiated progeny (). Previously, we have reported that glioblastoma multiforme (GBM) stem cells exhibited higher lactate production, less glucose consumption and lower extracellular acidification rate [], results that seem contradictory to the findings reported here for BCSCs. It should be noted that lactate production levels in the current study were measured in breast cancer cells propagated in differentiation media (as monolayers) and compared to cultures propagated as mammospheres enriched in BCSCs. In contrast, the GBM stem cell study compared ZsGreen-cODC-neg and ZsGreen-cODC-pos cells sorted from neurosphere cultures enriched in GBM-SCs, thus these two data sets cannot be directly compared and do not necessarily contradict each other. In the case of glucose consumption, both studies (in breast and GBM) compared differentiated cultures (monolayers) with CSC-enriched cultures (mammospheres in breast, and neurospheres for GBM). However, we indeed observed opposite results, as mammosphere cultures had higher glucose uptake compared to their differentiated cultures, while in glioma neurosphere cultures consumed less glucose than the corresponding differentiated glioma cultures. Such a discrepancy cannot readily be explained, and further studies on levels of glucose transporters would be needed to shed light on these observed differences.
